Curated chemical-gene interactions, Comparative Toxicogenomics Database
Organism: Homo sapiens

The compound results in increased expression of mRNA:
- CASP3, CDKN1A, DUSP10, MYC (PMID 16283527)
- BCL2 (PMID 14971655)

The compound results in decreased expression of mRNA:
- BAX, BCL2L1, BCL2L2 (PMID 14971655)
- UVRAG (PMID 16283527)

The compound results in increased phosphorylation of protein:
- MAPK1, MAPK3 (PMID 14971655)

The compound results in increased expression of protein:
- TP53 (PMID 16283527)
- UCHL1 (PMID 28688920)

The compound results in increased oxidation of protein:
- TXN, TXN2 (PMID 18328613)

The compound results in decreased expression of protein modified form:
- ATM (PMID 28318385)

The compound results in increased activity of protein:
- CASP3 (PMID 19839025)

The compound results in increased expression of protein modified form:
- H2AX (PMID 28318385)

The compound results in decreased expression of protein:
- KRABD1 (PMID 28688920)

Interactions in context:
- MUS81 protein mutant form inhibits the reaction [the compound results in decreased expression of ATM protein modified form] (PMID 28318385)
- ERRFI1 protein inhibits the reaction [the compound results in decreased expression of KRABD1 protein] (PMID 28688920)
- ERRFI1 protein inhibits the reaction [the compound results in increased expression of UCHL1 protein] (PMID 28688920)
- MUS81 protein mutant form inhibits the reaction [the compound results in increased expression of H2AX protein modified form] (PMID 28318385)
- 2-(2-amino-3-methoxyphenyl)-4H-1-benzopyran-4-one inhibits the reaction [the compound results in increased phosphorylation of MAPK1 protein] (PMID 14971655)
- 2-(2-amino-3-methoxyphenyl)-4H-1-benzopyran-4-one inhibits the reaction [the compound results in increased phosphorylation of MAPK3 protein] (PMID 14971655)
- tris(2-carboxyethyl)phosphine inhibits the reaction [the compound results in increased oxidation of TXN protein] (PMID 19135121)

Effects on cell and tissue processes:
- the compound results in increased negative regulation of cell growth, in Alveolar Epithelial Cells (PMID 36931533)
- ERRFI1 protein promotes the reaction [the compound results in increased negative regulation of G2/M transition of mitotic cell cycle], in Lung, Epithelial Cells, Cell Line (PMID 28688920)
- the compound results in increased negative regulation of G2/M transition of mitotic cell cycle, in Lung, Epithelial Cells, Cell Line (PMID 28688920)
- the compound results in increased positive regulation of apoptotic process, in A549 Cells (PMID 19839025)
- the compound results in increased positive regulation of apoptotic process, in Bronchi, Epithelial Cells, Cell Line, Transformed (PMID 19839025)
- the compound results in increased positive regulation of DNA catabolic process, in A549 Cells (PMID 19839025)
- the compound results in increased positive regulation of DNA catabolic process, in Bronchi, Epithelial Cells, Cell Line, Transformed (PMID 19839025)
- [the compound results in increased positive regulation of DNA catabolic process] which results in increased oxidation of Nucleosides, in A549 Cells (PMID 19839025)
- [the compound results in increased positive regulation of DNA catabolic process] which results in increased oxidation of Nucleosides, in Bronchi, Epithelial Cells, Cell Line, Transformed (PMID 19839025)

Compound: sodium chromate(VI) (MeSH C028982)
